Pathway figure: The Pyrimidine Nucleotide Biosynthetic Pathway Modulates Production of Biofilm Determinants in Escherichia coli
Paper: The Pyrimidine Nucleotide Biosynthetic Pathway Modulates Production of Biofilm Determinants in Escherichia coli . Marco Garavaglia, et al. PLoS One. 2012;7(2):e31252. PMC3281075, Figure 2
Text mining of the figure suggests these Homo sapiens genes: WDTC1, UPP1, STX8

Caption: Adapted from Ecocyc (http://ecocyc.org/).
